Arf2: innate immunity interactions
Curated in InnateDB. Organism: Mus musculus.

Stat4 interacts with Arf2 (transcriptional regulation; Arf2 dna). chromatin immunoprecipitation array, CD4-positive helper T cell, PMID 19710469